Relations of Homo sapiens WSB1 in Comparative Toxicogenomics Database, through Pathway Commons
Gene-to-gene relations here were derived automatically, often by joining two papers through a shared chemical. They need not mean that one gene acts on the other.

WSB1 has its expression controlled by NOG [PMID 27188386]; PPARA [PMID 19710929]; TP53 [PMID 19946333].
WSB1 is affected by (-)-demecolcine [PMID 23649840]; 17beta-estradiol [PMID 19619570]; 2,3,7,8-tetrachlorodibenzodioxine [PMID 19619570, 34747641]; Arsenic [PMID 32525701]; CGP 52608 [PMID 28238834]; Copper [PMID 20971185]; DDT [PMID 25014179]; Lactic Acid [PMID 30851411]; N(alpha)-methyl-L-tryptophan [PMID 31054353]; Resveratrol [PMID 20878097, 23557933]; Selenium [PMID 19244175]; Vincristine [PMID 23649840]; Zinc deficiency [PMID 18593933]; acrylamide [PMID 32763439]; all-trans-retinoic acid [PMID 15894607, 33167477]; aristolochic acid A [PMID 33212167]; arsenite(3-) [PMID 22959463]; atrazine [PMID 22378314]; benzo[a]pyrene diol epoxide I [PMID 20018196, 20382639]; cadmium atom [PMID 35301059]; calcitriol [PMID 16002434, 21592394]; cobalt dichloride [PMID 19376846, 22202117]; copper(II) sulfate [PMID 19549813]; cyclosporin A [PMID 20106945]; decabromodiphenyl ether [PMID 37330034].
WSB1 is affected by dorsomorphin [PMID 27188386]; doxorubicin [PMID 29803840]; ethanol [PMID 23378141, 29432896]; folic acid [PMID 23378141]; formaldehyde [PMID 23649840]; irinotecan [PMID 18927307]; linalool [PMID 19922762]; mercury dichloride [PMID 27188386]; methyl methanesulfonate [PMID 23649840]; paracetamol [PMID 17562736, 22230336, 25458485, 29067470]; perfluorooctane-1-sulfonic acid [PMID 27153767]; pirinixic acid [PMID 19710929]; quercetin [PMID 19729006]; silicon dioxide [PMID 25351596]; sodium arsenite [PMID 28595984, 29319823, 34032870]; testosterone [PMID 21592394]; torcetrapib [PMID 23228038]; urethane [PMID 28818685]; valproic acid [PMID 23179753, 24383497, 24935251, 25192806, 26272509, 27188386 and 2 more]; vorinostat [PMID 27188386]; zinc dichloride [PMID 22202117].
WSB1 is in a complex with DIO2; RORA.